# Surfactin
KEGG compound C12043

[Properties]
  Formula: C53H93N7O13
  Exact mass: 1035.6831
  Mol weight: 1036.34
  Sequence: 0 FA  1 Glu  2 Leu  3 D-Leu  4 Val  5 Asp  6 D-Leu  7 Leu
  Type: NRP
  Organism: [1] Bacillus subtilis [2] Bacillus amyloliquefaciens
  Gene: [1] 1-3 SrfAA [bsu:BSU03480]; 4-6 srfAB [bsu:BSU03490] 7 srfAC [bsu:BSU03510] [2] 1-3 SrfAA [UP:Q70KJ7]; 4-6 SrfAB [UP:Q70KJ6]; 7 SrfAC [UP:Q70KJ4]

[Pathways]
  Nonribosomal peptide structures (map01054)

[Comment]
  FA = beta-hydroxy fatty acid

[Cross-references]
  CAS: 24730-31-2
  PubChem: 14198
  ChEBI: 29681 71978
  NIKKAJI: J690.160C
